MNXR121030: reaction in the MetaNetX namespace

Reaction: 2 NADH (MNXM10) + 2-carboxyethyl-CoM (MNXM163651) + 4 H(+) (MNXM1) = 2-Hydroxyethyl-CoM (MNXM163655) + 2 NAD(+) (MNXM8) + H2O (WATER)
Mass and charge balanced.
Compounds:
- NADH (MNXM10; chebi:57945), C21H27N7O14P2, charge -2, SMILES NC(=O)C1=CN([C@@H]2O[C@H](COP(=O)([O-])OP(=O)([O-])OC[C@H]3O[C@@H](N4C=NC5=C4N=CN=C5N)[C@H](O)[C@@H]3O)[C@@H](O)[C@H]2O)C=CC1
- 2-carboxyethyl-CoM (MNXM163651; metacycM:CPD-19008), C4H6O5S2, charge -2, SMILES O=C([O-])CSCCS(=O)(=O)[O-]
- H(+) (MNXM1; mnx:PROTON), H, charge 1, SMILES [H+]
- 2-Hydroxyethyl-CoM (MNXM163655; keggC:C21752), C4H10O4S2, charge 0, SMILES O=S(=O)(O)CCSCCO
- NAD(+) (MNXM8; chebi:57540), C21H26N7O14P2, charge -1, SMILES NC(=O)C1=CC=C[N+]([C@@H]2O[C@H](COP(=O)([O-])OP(=O)([O-])OC[C@H]3O[C@@H](N4C=NC5=C4N=CN=C5N)[C@H](O)[C@@H]3O)[C@@H](O)[C@H]2O)=C1
- H2O (WATER; mnx:WATER), H2O, charge 0, SMILES [H]O[H]
EC numbers: 1.1.1.M24

The same reaction in each source database:
- MetaCyc RXN-17601: 2-hydroxyethyl-CoM + 2 NAD+ + H2O = 2-carboxyethyl-CoM + 2 NADH + 3 H+
- ModelSEED rxn42379: H2O + 2 NAD + 2-hydroxyethyl-CoM = 2 NADH + 3 H+ + 2-carboxyethyl-CoM
